Organism: Homo sapiens

Regulation collected from pathway and interaction resources:
[this gene product] ([this gene product]) acts on [this gene product] [HINT, HPRD, HPRD-phos; PMID 16305800, 23590342, 23695257, 33544569, 11316808]
AR (Androgen receptor) regulates transcription of [this gene product] [HTRIdb; PMID 20610535]
SP1 (Transcription factor Sp1) induces transcription of [this gene product] [GEREDB, TRRUST, DoRothEA confidence D; PMID 15857888]
Cleavage at Leu62 by [this gene product] [HPRD; PMID 11316808]

Intercellular roles and location: cell surface, cell surface enzyme, extracellular, intracellular, plasma membrane, plasma membrane transmembrane, receptor, transmembrane, transmembrane predicted

Target: BACE2
Identifier: Q9Y5Z0
Protein name: Beta-secretase 2